Reaction: 3-dehydro-Lithocholate [side 1] + hydrogencarbonate [side 2] = 3-dehydro-Lithocholate [side 2] + hydrogencarbonate [side 1]
Mass and charge balanced. Transport between compartments.
Compounds:
- 3-dehydro-Lithocholate (MNXM1091753; biggM:3dhlchol)
- hydrogencarbonate (MNXM1094693; chebi:17544), CHO3, charge -1, SMILES [H]OC(=O)[O-]

The same reaction in each source database:
- BiGG: Bicarbonate [extracellular] + 3-dehydro-Lithocholate [cytosol] = Bicarbonate [cytosol] + 3-dehydro-Lithocholate [extracellular]

Names: 3-dehydro-lithocholic acid transport via bicarbonate countertransport

Source identifiers: BiGG 3DHLCAt
MetaNetX MNXR153922
